Coronarian
KEGG compound C08474
Also called: alpha-D-Glucopyranose, 2,6-bis(3-nitropropanoate)

Properties:
* Formula: C12H18N2O12
* Exact mass: 382.0860
* Mol weight: 382.28

Cross-references:
* CAS: 63505-68-0
* PubChem: 10667
* KNApSAcK: C00001532
* NIKKAJI: J18.032G
